ylaABCD
Bacillus subtilis 168, DBTBS 4.1

Genes
Genes Synonyms Direction Genome position Function COG ID
ylaA
+ 1541886..1543826

 
ylaB
+ 1543816..1544085

 
ylaC
+ 1544085..1544606 COG1595K
ylaD
+ 1544603..1544896 COG5660S

Operon evidence: Northern blotting (3.0 kb transcript)
Reference: Horsburgh MJ, et al. (2001), Matsumoto T, et al. (2005)
Comments: Horsburgh et al. measured a 2.0 kb transcript.

Promoters

Binding factor Regulation Location Absolute position Binding seq.(cis-element) Experimental evidence
YlaC Promoter -45:+10 1541817..1541871 TGTTTCATCTTGAAACTTTTTGAAAAGTCCGCTGTCTAACCGAATGAGGCCTTAA Matsumoto T, et al. (2005): DB NB PE RACE-PCR
Asai K, et al. (2003): AR
SigA Promoter -41:+10 1544046..1544096 TTTATTGGCCATTTGGATGACGGTGTGGTTTTATTTTTAATGAAGCATAGG Matsumoto T, et al. (2005): NB PE RACE-PCR
YjbD Positive ND ND ND Matsumoto T, et al. (2005): DB NB

Terminator

Terminator sequence Absolute position Position from stop codon Free energy [kcal/mol] Downstream of
AAACTGCTGATATAAAAAAAGCGCTTGTCCGATTCCGGCAAGCGCTTTTTTACATTAAGC
                    >>>>>>>>>>>    <<<<<<<<<<
1544902..1544926
6..30
-17.8
ylaD
